hsa-miR-7848-3p
Mus musculus, miRTarBase

Content: experimentally tested microRNA to target interactions; genes are those of the organism named

Weak evidence from HITS-CLIP聽, PMID 24038734 (1):
Tgfbr3
